# PPARG-PRMT2 complex

Organism: Homo sapiens
Source: CORUM
Cell line: in vitro
Purification: gst pull down
Reference: PMID 12039952

The presence of the ligand rosiglitazone (Invitrogen 49653) does not significantly affect the interaction between PRMT2 and peroxisome proliferator-activated receptor gamma (PPARG).

Subunits (2):
- PRMT2 (protein arginine methyltransferase 2): Protein arginine N-methyltransferase 2
- PPARG (peroxisome proliferator activated receptor gamma): Peroxisome proliferator-activated receptor gamma

Functions: nucleus; cellular response to hormone stimulus; positive regulation of DNA-templated transcription
Drugs: Using luciferase reporter gene experiments in CV-1 cells, it was shown that rosiglitazone increases the activity of the PPARG-PRMT2 complex (PMID: 12039952).
